Text mining of the figure suggests these Homo sapiens genes: MAVS, TRAF3, TBK1, IRF3, G3BP1

Caption: The function of SARS‐CoV‐2 structural proteins on RIG‐I‐MAVS signaling pathway. (A) SARS‐CoV‐2 M impedes the formation of RIG‐I ‐MAVS signaling pathway. (B) SARS‐CoV‐2 N protein inhibits RIG‐I‐MAVS signaling pathway by targeting G3BP1 and PACT. MAVS, mitochondrial antiviral signaling; RIG‐I, retinoic acid‐inducible gene I.
Paper: SARS‐CoV‐2 modulation of RIG‐I‐MAVS signaling: Potential mechanisms of impairment on host antiviral immunity and therapeutic approaches. Mingming Wang, et al. 2022 Sep;1(2):e29. PMC9878249, F4
Pathway figure: SARS‐CoV‐2 modulation of RIG‐I‐MAVS signaling: Potential mechanisms of impairment on host antiviral immunity and therapeutic approaches
